Pathway figure: PI3K Signaling in B and T Lymphocytes: New Developments and Therapeutic Advances
Paper: PI3K Signaling in B and T Lymphocytes: New Developments and Therapeutic Advances. Lomon So, et al. Biochem J. ;442(3):465-481. PMC3539736, F3
Possible Homo sapiens genes, matched automatically to the figure's text: CD4, CCR6, ICOS, PDK1, RHEB, KLF2, FOXP3, IL10

Caption: Antigen encounter triggers clonal expansion of naïve CD4 T cells that is mainly dependent on p110δ. Depending on the immune microenvironment (cytokines, etc.), primed CD4 T cells differentiate into different CD4 T cell subsets (Th1, Th2, Th17, Tfh, and iTregs). TORC2-dependent AKT activation promotes Th1 differentiation through TORC1 and NFκB, and TORC2-dependent PKCθ activation promotes Th2 differentiation. PDK-1 also triggers NFκB activation through a complex with PKCθ. AKT increases Th17 differentiation through TORC1 and HIF-1α activation. Already established CCR6+ human memory Th17 cell function (IL-17/IL-22 secretion) also depends on PI3K/AKT activity via modulation of FOXO and its target genes including KLF2. ICOS stimulation triggers Tfh differentiation through a p110δ-dependent pathway, with a speculative role for p110α binding to ICOS. The total PI3K output acts as a rheostat (gray circle) with decreased PI3K/AKT activity favoring iTreg induction. Isoforms other than p110δ including p110α probably suppress iTreg induction in this context. PI3K/AKT blockade results in the induction of FOXO-mediated FoxP3 expression and low TORC1 activity leads to decreased metabolic activity via S6K and HIF-1α. Established FoxP3+ Tregs also depend on p110δ activity for proper suppressive function such as IL-10 secretion. Due to space constraints, the nucleus is not depicted where all of the genes are regulated.
